INPP5A (Homo sapiens): relations recorded in Recon X
The pairs below are inferred automatically from reactions and complexes. Any citations are for those, not for the pair itself.

INPP5A catalyses a step that follows the step catalysed by HCST [PMID 2174051, 7624799, 7713498, 8246984, 9113989, 10358929 and 2 more]; ITPKA [PMID 1654894, 2906139, 7721860, 8006039, 8013665, 8383126 and 9 more]; ITPKC [PMID 1654894, 2906139, 7721860, 8006039, 8013665, 8383126 and 8 more]; PIK3CA [PMID 2174051, 7624799, 7713498, 8246984, 9113989, 10358929 and 2 more]; PIK3CB [PMID 2174051, 7624799, 7713498, 8246984, 9113989, 10358929 and 2 more]; PIK3CD [PMID 2174051, 7624799, 7713498, 8246984, 9113989, 10358929 and 2 more]; PIK3CG [PMID 2174051, 7624799, 7713498, 8246984, 9113989, 10358929 and 2 more]; PIK3R1 [PMID 2174051, 7624799, 7713498, 8246984, 9113989, 10358929 and 2 more]; PIK3R2 [PMID 2174051, 7624799, 7713498, 8246984, 9113989, 10358929 and 2 more]; PIK3R3 [PMID 2174051, 7624799, 7713498, 8246984, 9113989, 10358929 and 2 more]; PIK3R5 [PMID 2174051, 7624799, 7713498, 8246984, 9113989, 10358929 and 2 more]; PLCB3 [PMID 1333955, 1374290, 1376928, 1599430, 1644792, 1705565 and 56 more]; PLCB4 [PMID 1333955, 1644792, 1718960, 2167438, 2550068, 2841328 and 48 more]; PLCD1 [PMID 1333955, 1644792, 1718960, 2167438, 2550068, 2841328 and 45 more]; PLCD3 [PMID 1333955, 1644792, 1718960, 2167438, 2550068, 2841328 and 44 more]; PLCD4 [PMID 1644792, 1718960, 2167438, 2906139, 7607669, 7612006 and 33 more]; PLCE1 [PMID 1333955, 1644792, 1718960, 2167438, 2550068, 2841328 and 44 more]; PLCG1 [PMID 1333955, 1644792, 1718960, 2167438, 2550068, 2841328 and 48 more]; PLCG2 [PMID 1333955, 1374290, 1376928, 1599430, 1644792, 1705565 and 57 more]; PLCH1 [PMID 1333955, 1644792, 1718960, 2167438, 2550068, 2841328 and 44 more]; PLCH2 [PMID 1333955, 1644792, 1718960, 2167438, 2550068, 2841328 and 44 more]; PLCL1 [PMID 1644792, 2167438, 2906139, 7607669, 7612006, 7633416 and 27 more]; PLCXD2 [PMID 1644792, 2167438, 2906139, 7607669, 7612006, 7633416 and 27 more]; PLCZ1 [PMID 1333955, 1644792, 1718960, 2167438, 2550068, 2841328 and 44 more].
INPP5A catalyses a step that precedes the step catalysed by INPP1 [PMID 1718960, 2906139, 7721860, 7761412, 8006039, 8013665 and 11 more].
INPP5A controls consumption of 1-phosphatidyl-1D-myo-inositol 3,4,5-trisphosphate(7-) [PMID 10358929]; 1D-myo-inositol 1,3,4,5-tetrakisphosphate(8-) [PMID 2906139, 7721860, 8006039, 8013665, 8383126, 8530088 and 6 more]; 1D-myo-inositol 1,4,5-trisphosphate(6-) [PMID 1718960, 2906139, 7721860, 7761412, 8006039, 8013665 and 10 more].
INPP5A controls production of 1-phosphatidyl-1D-myo-inositol 3,4-bisphosphate(5-) [PMID 10358929]; 1D-myo-inositol 1,3,4-trisphosphate(6-) [PMID 2906139, 7721860, 8006039, 8013665, 8383126, 8530088 and 6 more]; 1D-myo-inositol 1,4-bisphosphate(4-) [PMID 2906139, 7721860, 8006039, 8013665, 8383126, 8530088 and 6 more].